# L-serine:pyruvate aminotransferase
KEGG reaction R00585

Equation:
L-Serine + Pyruvate <=> Hydroxypyruvate + L-Alanine

Compounds:
- Pyruvate (C00022, C3H4O3)
- L-Alanine (C00041, C3H7NO2)
- L-Serine (C00065, C3H7NO3)
- Hydroxypyruvate (C00168, C3H4O4)

Substrate-product pairs:
- L-Serine / Hydroxypyruvate (RC00006)
- Pyruvate / L-Alanine (RC00008)

Pathways:
- Glycine, serine and threonine metabolism (map00260)
- Metabolic pathways (map01100)

Enzymes:
- serine---pyruvate transaminase (EC 2.6.1.51)

Orthologs:
- alanine-glyoxylate transaminase / serine-glyoxylate transaminase / serine-pyruvate transaminase (AGXT, K00830): human AGXT; budding yeast AGX1; Arabidopsis AGT
- serine---pyruvate transaminase (K13290)

Cross-references:
- RHEA: 22855
